SynGO synapse annotation of Pcdh17
Organism: Mus musculus
Type: Gene Ontology causal activity model
Rationale: 30/10/2017 Pim - Data in Fig.4 shows PCDH17-Mediated Intercellular Homophilic Interaction and Fig.S5, 6, S6, 7 show effects on synapse development. I would propose to create one BP ticket based on this paper against 'synapse adhesion between pre- and post-synapse (GO:0099560)'. I do not see what stage of synapse development is affected, so I do not annotate this more specifically. Fig.4: PCDH17-Mediated Intercellular Homophilic Interaction. Experiments show direct interaction of PCDH17 in trans (HEK cells) and co-localization with PCDH17 in co-cultured neurons. The adhesion term is derived from the know role of cadherins in cell adhesion.. Experimental description: Paper focussed on mouse brain lysate, brain section, slices and whole animal as indicated in the Figure legends (e.g. Figure 1 B "mouse brain lysate" and supplementary figures (e.g. Supplementary Figure 1 ."...in serial coronal sections of a P10 mouse") Primate brain section staining described in figure 8 but not used in the annotation. 30/10/2017 Pim - Overexpressed recombinant protein in pull FC-puldown essays is human species: "To generate the PCDH17E-Fc fusion protein, the clone of human IgG1 Fc region was raised from standard RT-PCR and its cDNA" - CHO cells express mouse Protocadherin-17 - Mouse species was selected based on KO data and species of overexpressed protein.

Annotated activities:
1. activity of Pcdh17 [PMID 23684785]
   part of: synaptic membrane adhesion (occurs in GABA-ergic synapse (part of globus pallidus)) [PMID 23684785]
2. activity of Pcdh17 [PMID 23684785]
   part of: synaptic membrane adhesion (occurs in glutamatergic synapse (part of striatum)) [PMID 23684785]

Gene products: Pcdh17